MNXR165841: alpha-1,6-mannosyl-glycoprotein 6-beta-N-acetylglucosaminyltransferase

Reaction: N(4)-{beta-D-GlcNAc-(1->2)-[beta-D-GlcNAc-(1->4)]-alpha-D-Man-(1->3)-[beta-D-GlcNAc-(1->2)-alpha-D-Man-(1->6)]-beta-D-Man-(1->4)-beta-D-GlcNAc-(1->4)-beta-D-GlcNAc}-L-asparaginyl-[protein] + UDP-N-acetyl-alpha-D-glucosamine = N(4)-{beta-D-GlcNAc-(1->2)-[beta-D-GlcNAc-(1->4)]-alpha-D-Man-(1->3)-[beta-D-GlcNAc-(1->2)-[beta-D-GlcNAc-(1->6)]-alpha-D-Man-(1->6)]-beta-D-Man-(1->4)-beta-D-GlcNAc-(1->4)-beta-D-GlcNAc}-L-asparaginyl-[protein] + UDP
Not balanced or not checked.
EC numbers: 2.4.1.155 (alpha-1,6-mannosyl-glycoprotein 6-beta-N-acetylglucosaminyltransferase)

The same reaction in each source database:
- Rhea 16921: N(4)-{beta-D-GlcNAc-(1->2)-[beta-D-GlcNAc-(1->4)]-alpha-D-Man-(1->3)-[beta-D-GlcNAc-(1->2)-alpha-D-Man-(1->6)]-beta-D-Man-(1->4)-beta-D-GlcNAc-(1->4)-beta-D-GlcNAc}-L-asparaginyl-[protein] + UDP-N-acetyl-alpha-D-glucosamine = N(4)-{beta-D-GlcNAc-(1->2)-[beta-D-GlcNAc-(1->4)]-alpha-D-Man-(1->3)-[beta-D-GlcNAc-(1->2)-[beta-D-GlcNAc-(1->6)]-alpha-D-Man-(1->6)]-beta-D-Man-(1->4)-beta-D-GlcNAc-(1->4)-beta-D-GlcNAc}-L-asparaginyl-[protein] + UDP + H(+)
